Lupus therapies
Organism: Homo sapiens. WikiPathways WP5560.
Classified as: T cell; glomerular cell; dendritic cell; macrophage; lupus erythematosus; plasma cell; drug pathway; neutrophil; B cell

Therapeutic approaches in systemic lupus erythematosus (SLE) increasingly focus on modulating B and T cell activity.

B cell–directed therapies involve targeting specific surface receptors such as CD19, CD20, CD22, CD38, and CD40, as well as blocking B cell-related cytokines like BAFF (B-cell activating factor, also known as TNFSF13B).  T cell-focused strategies include blocking co-stimulatory pathways (e.g. CD40–CD40L, CD80/86–CD28, ICOS–ICOSL) and inhibiting pro-inflammatory cytokines, including IL-6, IL-12, IL-17, IL-23, and IFN-γ.

Inspired by Figure 1 in Su et al. (2024).

Interactions (the order is not curated; it follows the arrows of the diagram):
1. (Vobarilizumab, Tocilizumab) -> IL6R
2. Ustekinumab -> IL12A:IL12B complex
3. Sirukumab -> IL6
4. Guselkumab -> IL23A:IL23B (IL12B) complex
5. Secukinumab -> (IL17A, IL17B, IL17C, IL17D, IL25, IL17F)
6. (Obexelimab, Inebilizumab) -> CD19
7. MHC -> TCR
8. AMG 811 -> IFNG
9. CD40 -> CD40LG (inhibited by (Dapirolizumab pegol, BI655064, Ianalumab))
10. cell -> cell
11. cell -> TNFSF13B
12. cell -> C1QA
13. cell -> C1QC
14. Epratuzumab -> CD22
15. MHC II -> TCR
16. cell -> Autoantibodies
17. Autoantibodies -> Immune complex
18. Immune complex -> cell
19. (CD86, CD80) -> CD28 (inhibited by CTLA4-Ig)
20. (Rituximab, Ocrelizumab, Obinutuzumab, Ofatumumab) -> MS4A1
21. (Belimumab, Ianalumab, Tabalumab, Atacicept) -> TNFSF13B
22. (C1QA, C1QB, C1QC, C2, C3, C4A, C4B) -> cell
23. (Daratumumab, Mezagitamab) -> CD38
24. Telitacicept -> TNFSF13B

Genes and proteins (29): CD40, CD40LG, IL17A, IL6, CD86, CD80, CD28, CD19, CD22, MS4A1, CD38, IL6R, TNFSF13B, IL23A, IL12B, IL12A, IL17B, IL17C, IL17D, IL25, IL17F, IFNG, C1QA, C1QB, C1QC, C2, C3, C4A, C4B

Metabolites: Dapirolizumab pegol, BI655064, Rituximab, Ocrelizumab, Obinutuzumab, Ofatumumab, Obexelimab, Inebilizumab, Epratuzumab, Daratumumab, Mezagitamab, Belimumab, Ianalumab, Tabalumab, Telitacicept, Ustekinumab, Guselkumab, Secukinumab, Sirukumab, Vobarilizumab, Tocilizumab, Atacicept, AMG 811, CTLA4-Ig

Diagram labels: Dendritic cell; B cell; T cell; Macrophage; Neutrophil; Complement factors; Plasma cell; Glomerular cell
Notes on components:
- CD40LG: "CD40L" in source
- IL17A: "IL17" in source
- Obexelimab: "XmAb5871" in source
- Inebilizumab: "MEDI551" in source
- Ianalumab: "VAY736" in source
- Sirukumab: "CNTO 136" in source
- Vobarilizumab: "ALX-0061" in source
- MS4A1: "CD20" in source
- TNFSF13B: "BAFF" in source
- IL12A: "IL17" in source
- IL12B: "IL17" in source
- IL17B: "IL17" in source
- IL17C: "IL17" in source
- IL17D: "IL17" in source
- IL25: "IL17" in source
- IL17F: "IL17" in source
References:
- Su X et al. (2024) Systemic lupus erythematosus: pathogenesis and targeted therapy. Mol Biomed. PMID 39472388